The (Lambda) Phage Portal Protein 5 (PPP5) Family (TC 1.W.5)

Transporter Classification Database family. Class 1: Channels/Pores; subclass 1.W: . Superfamily: Phage Portal Protein (PPP) Superfamily.

The (Lambda) Phage Portal Protein 5 (PPP5) Family The Escherichia phage lambda (Bacteriophage lambda) portal protein forms the portal vertex of the capsid (Kochan and Murialdo 1983). This portal plays critical roles in head assembly, genome packaging, neck/tail attachment, and genome ejection. The portal protein multimerizes as a single ring-shaped homododecamer arranged around a central channel (Kochan et al. 1984). It binds to the terminase subunits to form the packaging machine (Yeo and Feiss 1995).